5,10-Dihydrophenazine + Oxygen <=> Phenazine + Hydrogen peroxide
KEGG reaction R11573

Equation
5,10-Dihydrophenazine + Oxygen <=> Phenazine + Hydrogen peroxide

Compounds
Oxygen (C00007, O2)
Hydrogen peroxide (C00027, H2O2)
5,10-Dihydrophenazine (C21475, C12H10N2)
Phenazine (C21476, C12H8N2)

Substrate-product pairs
5,10-Dihydrophenazine / Phenazine (RC02502)

Pathways
Phenazine biosynthesis (map00405)
Biosynthesis of secondary metabolites (map01110)

Comment
spontaneous

Cross-references
RHEA: 49967
